Reaction: 2 H+ + 1-Hydroxy-2-methyl-2-butenyl 4-diphosphate <-> H2O + Isopentenyl diphosphate (SABIO-RK)